Tessadori-Bicknell-van Haaften syndrome 3 overview pathway
Homo sapiens pathway, WikiPathways WP5575
Classified as: disease pathway; epilepsy

This pathway depicts the mechanistic pathway map for Tessadori-Bicknell-van Haaften syndrome 3. The comprehensive overview pathways illustrates the disease etiology which can be cross-referenced and linked to other pathways where the molecular details are shown.

How the pathway is wired (the order is not curated; it follows the arrows of the diagram):
1. TEBIVANED-3 Causing genes (LOC129996027:H4C5:H4C1 complex) leads to [Tessadori-Bicknell-van Haaften syndrome variants: nucleosome assembly]
2. [Tessadori-Bicknell-van Haaften syndrome variants: nucleosome assembly] leads to [The nucleosome remodelling complex]
3. H4C1 leads to [Telomere end packaging]
4. H4C1 leads to [RNA-polymerase I promoter opening]
5. [Telomere end packaging] leads to [Telomere end packaging and neurodevelopmental disorders]
6. [RNA-polymerase I promoter opening] leads to [Transcription activation (RNA-polymerase I and KAT2A/B) and inhibition (NuRD complex)]
7. [Transcription activation (RNA-polymerase I and KAT2A/B) and inhibition (NuRD complex)] leads to Transcription
8. H4C5 leads to [Telomere end packaging]
9. H4C5 leads to [RNA-polymerase I promoter opening]
10. H4C5:H4C3:MED23:MED27:TAF2:TAF8:TAF13:TBP complex leads to [RNA-polymerase II transcription: the preinitiation complex]
11. [RNA-polymerase II transcription: the preinitiation complex] leads to [RNA-polymerase II-driven elongation] (promoted by [Human FACT and DNA double-strand break (repair)]; PMID 26966247)
12. H4C3 leads to [Telomere end packaging]
13. H4C3 leads to [RNA-polymerase I promoter opening]
14. [SOX genes and their influence on neurogenesis and neurodevelopmental disorders] leads to Transcription

Members (10): H4C5, LOC129996027, H4C3, MED23, MED27, TAF2, TAF8, TAF13, TBP, H4C1

Linked pathways: SOX genes and their influence on neurogenesis and neurodevelopmental disorders; The nucleosome remodelling complex; Telomere end packaging; RNA-polymerase I promoter opening; Tessadori-Bicknell-van Haaften syndrome variants: nucleosome assembly; Telomere end packaging and neurodevelopmental disorders; RNA-polymerase II transcription: the preinitiation complex; RNA-polymerase II-driven elongation; Transcription activation (RNA-polymerase I and KAT2A/B) and inhibition (NuRD complex); Human FACT and DNA double-strand break (repair)
Diagram labels: Legend; Functional element gene; Epilepsy or seizure causing gene; Pathway; Processes associated with TEBIVANED-3; Processes not directly associated with TEBIVANED-3
Literature for components:
- MED27: PMID 33443317
References:
- Meng L et al. (2021) MED27 Variants Cause Developmental Delay, Dystonia, and Cerebellar Hypoplasia. Ann Neurol. PMID 33443317
- Liu CP et al. (2012) Structure of the variant histone H3.3-H4 heterodimer in complex with its chaperone DAXX. Nat Struct Mol Biol. PMID 23142979
- Zhang T et al. (2018) A variant NuRD complex containing PWWP2A/B excludes MBD2/3 to regulate transcription at active genes. Nat Commun. PMID 30228260
- Smol T et al. (2020) Neurodevelopmental phenotype associated with CHD8-SUPT16H duplication. Neurogenetics. PMID 31823155
- Maruyama M et al. (2005) Differential roles for Sox15 and Sox2 in transcriptional control in mouse embryonic stem cells. J Biol Chem. PMID 15863505
- Le Guezennec X et al. (2006) MBD2/NuRD and MBD3/NuRD, two distinct complexes with different biochemical and functional properties. Mol Cell Biol. PMID 16428440
- Wang H et al. (2015) Structure of the quaternary complex of histone H3-H4 heterodimer with chaperone ASF1 and the replicative helicase subunit MCM2. Protein Cell. PMID 26186914
- Sigurdsson S et al. (2002) Homologous DNA pairing by human recombination factors Rad51 and Rad54. J Biol Chem. PMID 12205100
- Marzin P et al. (2019) SETD2 related overgrowth syndrome: Presentation of four new patients and review of the literature. Am J Med Genet C Semin Med Genet. PMID 31643139
- Zhou M et al. (2021) Structural basis of nucleosome dynamics modulation by histone variants H2A.B andÂ H2A.Z.2.2. EMBO J. PMID 33073403
- Visconti R et al. (2012) Fcp1-dependent dephosphorylation is required for M-phase-promoting factor inactivation at mitosis exit. Nat Commun. PMID 22692537
- Hoser M et al. (2008) Sox12 deletion in the mouse reveals nonreciprocal redundancy with the related Sox4 and Sox11 transcription factors. Mol Cell Biol. PMID 18505825
- Tsurusaki Y et al. (2014) De novo SOX11 mutations cause Coffin-Siris syndrome. Nat Commun. PMID 24886874
- Hendrich B et al. (1998) Identification and characterization of a family of mammalian methyl-CpG binding proteins. Mol Cell Biol. PMID 9774669
- Lumish HS et al. (2015) Brief Report: SETD2 Mutation in a Child with Autism, Intellectual Disabilities and Epilepsy. J Autism Dev Disord. PMID 26084711
- Guo Y et al. (2014) Inherited bone marrow failure associated with germline mutation of ACD, the gene encoding telomere protein TPP1. Blood. PMID 25205116
- Ganapathi M et al. (2019) Recessive Rare Variants in Deoxyhypusine Synthase, an Enzyme Involved in the Synthesis of Hypusine, Are Associated with a Neurodevelopmental Disorder. Am J Hum Genet. PMID 30661771
- Zhao B et al. (2008) TEAD mediates YAP-dependent gene induction and growth control. Genes Dev. PMID 18579750
- Brackertz M et al. (2006) p66alpha and p66beta of the Mi-2/NuRD complex mediate MBD2 and histone interaction. Nucleic Acids Res. PMID 16415179
- Chen M et al. (2021) Mutation pattern and genotype-phenotype correlations of SETD2 in neurodevelopmental disorders. Eur J Med Genet. PMID 33766796
- . PMID 24843002
- Toro C et al. (2018) A recurrent de novo missense mutation in UBTF causes developmental neuroregression. Hum Mol Genet. PMID 29300972
- Binder MS et al. (2024) Reducing Filamin A Restores Cortical Synaptic Connectivity and Early Social Communication Following Cellular Mosaicism in Autism Spectrum Disorder Pathways. J Neurosci. PMID 39164108
- Nishioka K et al. (2002) PR-Set7 is a nucleosome-specific methyltransferase that modifies lysine 20 of histone H4 and is associated with silent chromatin. Mol Cell. PMID 12086618
- Roelfsema JH et al. (2005) Genetic heterogeneity in Rubinstein-Taybi syndrome: mutations in both the CBP and EP300 genes cause disease. Am J Hum Genet. PMID 15706485
- Baple EL et al. (2014) Hypomorphic PCNA mutation underlies a human DNA repair disorder. J Clin Invest. PMID 24911150
- Pathare GR et al. (2020) Structural mechanism of cGAS inhibition by theÂ nucleosome. Nature. PMID 32911482
- O'Roak BJ et al. (2012) Sporadic autism exomes reveal a highly interconnected protein network of de novo mutations. Nature. PMID 22495309
- Tessadori F et al. (2022) Recurrent de novo missense variants across multiple histone H4 genes underlie a neurodevelopmental syndrome. Am J Hum Genet. PMID 35202563
- O'Roak BJ et al. (2012) Multiplex targeted sequencing identifies recurrently mutated genes in autism spectrum disorders. Science. PMID 23160955
- Wu Y et al. (2023) A novel SETD2 variant causing global development delay without overgrowth in a Chinese 3-year-old boy. Front Genet. PMID 37025455
- Plotnikov AN et al. (2014) Structural insights into acetylated-histone H4 recognition by the bromodomain-PHD finger module of human transcriptional coactivator CBP. Structure. PMID 24361270
- Reijnders MRF et al. (2018) De Novo and Inherited Loss-of-Function Variants in TLK2: Clinical and Genotype-Phenotype Evaluation of a Distinct Neurodevelopmental Disorder. Am J Hum Genet. PMID 29861108
- Fabregat A et al. (2017) Reactome pathway analysis: a high-performance in-memory approach. BMC Bioinformatics. PMID 28249561
- Silljé HH et al. (2001) Identification of human Asf1 chromatin assembly factors as substrates of Tousled-like kinases. Curr Biol. PMID 11470414
- Das C et al. (2014) Binding of the histone chaperone ASF1 to the CBP bromodomain promotes histone acetylation. Proc Natl Acad Sci U S A. PMID 24616510
- Wilson MD et al. (2016) The structural basis of modified nucleosome recognition by 53BP1. Nature. PMID 27462807
- Okuwaki M et al. (2010) Functional characterization of human nucleosome assembly protein 1-like proteins as histone chaperones. Genes Cells. PMID 20002496
- Tsunaka Y et al. (2016) Integrated molecular mechanism directing nucleosome reorganization by human FACT. Genes Dev. PMID 26966247
- Carvalho S et al. (2013) Histone methyltransferase SETD2 coordinates FACT recruitment with nucleosome dynamics during transcription. Nucleic Acids Res. PMID 23325844
- Yang X et al. (2020) Exome sequencing improves genetic diagnosis of fetal increased nuchal translucency. Prenat Diagn. PMID 32668055
- Andreu-Agullo C et al. (2011) Ars2 maintains neural stem-cell identity through direct transcriptional activation of Sox2. Nature. PMID 22198669
- Aldinger KA et al. (2019) Redefining the Etiologic Landscape of Cerebellar Malformations. Am J Hum Genet. PMID 31474318
- Machwe A et al. (2004) TRF2 recruits the Werner syndrome (WRN) exonuclease for processing of telomeric DNA. Oncogene. PMID 14712220
- Nakamura K et al. (2001) SCA17, a novel autosomal dominant cerebellar ataxia caused by an expanded polyglutamine in TATA-binding protein. Hum Mol Genet. PMID 11448935
- Stewart GS et al. (2009) The RIDDLE syndrome protein mediates a ubiquitin-dependent signaling cascade at sites of DNA damage. Cell. PMID 19203578
- Koide R et al. (1999) A neurological disease caused by an expanded CAG trinucleotide repeat in the TATA-binding protein gene: a new polyglutamine disease? Hum Mol Genet. PMID 10484774
- D'Antoni S et al. (2004) Altered replication timing of the HIRA/Tuple1 locus in the DiGeorge and Velocardiofacial syndromes. Gene. PMID 15177686
- Richardson RT et al. (2006) Nuclear autoantigenic sperm protein (NASP), a linker histone chaperone that is required for cell proliferation. J Biol Chem. PMID 16728391
- Bhattaram P et al. (2010) Organogenesis relies on SoxC transcription factors for the survival of neural and mesenchymal progenitors. Nat Commun. PMID 20596238
- Schneider A et al. (2009) Novel SOX2 mutations and genotype-phenotype correlation in anophthalmia and microphthalmia. Am J Med Genet A. PMID 19921648
- Zou JX et al. (2007) ANCCA, an estrogen-regulated AAA+ ATPase coactivator for ERalpha, is required for coregulator occupancy and chromatin modification. Proc Natl Acad Sci U S A. PMID 17998543
- Olley G et al. (2018) BRD4 interacts with NIPBL and BRD4 is mutated in a Cornelia de Lange-like syndrome. Nat Genet. PMID 29379197
- Machida S et al. (2014) Nap1 stimulates homologous recombination by RAD51 and RAD54 in higher-ordered chromatin containing histone H1. Sci Rep. PMID 24798879
- Takahashi K et al. (2007) Induction of pluripotent stem cells from adult human fibroblasts by defined factors. Cell. PMID 18035408
- Zhang H et al. (2009) TEAD transcription factors mediate the function of TAZ in cellgrowth and epithelial-mesenchymal transition. J Biol Chem. PMID 19324877
- Chen X et al. (2021) Structural insights into preinitiation complex assembly on core promoters. Science. PMID 33795473
- Wood CM et al. (2005) High-resolution structure of the native histone octamer. Acta Crystallogr Sect F Struct Biol Cryst Commun. PMID 16511091
- Chapman JR et al. (2012) BRCA1-associated exclusion of 53BP1 from DNA damage sites underlies temporal control of DNA repair. J Cell Sci. PMID 22553214
- Louder RK et al. (2016) Structure of promoter-bound TFIID and model of human pre-initiation complex assembly. Nature. PMID 27007846
- Edvardson S et al. (2017) Heterozygous De Novo UBTF Gain-of-Function Variant Is Associated with Neurodegeneration in Childhood. Am J Hum Genet. PMID 28777933
- Bina R et al. (2020) De novo variants in SUPT16H cause neurodevelopmental disorders associated with corpus callosum abnormalities. J Med Genet. PMID 31924697
- Ho CH et al. (2021) Structural basis of nucleosomal histone H4 lysine 20 methylation by SET8 methyltransferase. Life Sci Alliance. PMID 33574035
- Hacker KE et al. (2016) Structure/Function Analysis of Recurrent Mutations in SETD2 Protein Reveals a Critical and Conserved Role for a SET Domain Residue in Maintaining Protein Stability and Histone H3 Lys-36 Trimethylation. J Biol Chem. PMID 27528607
- Fantes J et al. (2003) Mutations in SOX2 cause anophthalmia. Nat Genet. PMID 12612584
- Sandoz J et al. (2019) Functional interplay between TFIIH and KAT2A regulates higher-order chromatin structure and class II gene expression. Nat Commun. PMID 30894545
- Fabregat A et al. (2018) Reactome diagram viewer: data structures and strategies to boost performance. Bioinformatics. PMID 29186351
- Dy P et al. (2008) The three SoxC proteins--Sox4, Sox11 and Sox12--exhibit overlapping expression patterns and molecular properties. Nucleic Acids Res. PMID 18403418
- Nahas LD et al. (2024) Genomic insights and advanced machine learning: characterizing autism spectrum disorder biomarkers and genetic interactions. Metab Brain Dis. PMID 38153584
- Savage SA et al. (2008) TINF2, a component of the shelterin telomere protection complex, is mutated in dyskeratosis congenita. Am J Hum Genet. PMID 18252230
- Zeng L et al. (2008) Structural basis of site-specific histone recognition by the bromodomains of human coactivators PCAF and CBP/p300. Structure. PMID 18400184
- Luscan A et al. (2014) Mutations in SETD2 cause a novel overgrowth condition. J Med Genet. PMID 24852293
- Tirode F et al. (1999) Reconstitution of the transcription factor TFIIH: assignment of functions for the three enzymatic subunits, XPB, XPD, and cdk7. Mol Cell. PMID 10024882
- Scheidecker S et al. (2015) Mutations in TUBGCP4 alter microtubule organization viathe γ-tubulin ring complex in autosomal-recessive microcephaly with chorioretinopathy. Am J Hum Genet. PMID 25817018
- Hempel A et al. (2016) Deletions and de novo mutations of SOX11 are associated with a neurodevelopmental disorder with features of Coffin-Siris syndrome. J Med Genet. PMID 26543203
- Goodfellow SJ et al. (2013) Basic mechanisms in RNA polymerase I transcription of the ribosomal RNA genes. Subcell Biochem. PMID 23150253
- Rabin R et al. (2020) Genotype-phenotype correlation at codon 1740 of SETD2. Am J Med Genet A. PMID 32710489
- Devgan SS et al. (2011) Homozygous deficiency of ubiquitin-ligase ring-finger protein RNF168 mimics the radiosensitivity syndrome of ataxia-telangiectasia. Cell Death Differ. PMID 21394101
- Morozumi Y et al. (2016) Atad2 is a generalist facilitator of chromatin dynamics in embryonic stem cells. J Mol Cell Biol. PMID 26459632
- Stefanovsky VY et al. (2001) An immediate response of ribosomal transcription to growth factor stimulation in mammals is mediated by ERK phosphorylation of UBF. Mol Cell. PMID 11741541
- Sekulic N et al. (2010) The structure of (CENP-A-H4)(2) reveals physical features that mark centromeres. Nature. PMID 20739937
- Stewart GS et al. (2007) RIDDLE immunodeficiency syndrome is linked to defects in 53BP1-mediated DNA damage signaling. Proc Natl Acad Sci U S A. PMID 17940005
- Fard YA et al. (2024) Epigenetic underpinnings of the autistic mind: Histone modifications and prefrontal excitation/inhibition imbalance. Am J Med Genet B Neuropsychiatr Genet. PMID 38837296
- Reis LM et al. (2022) Novel Genetic Diagnoses in Septo-Optic Dysplasia. Genes (Basel). PMID 35885948
- Wang Y et al. (2017) KAT2A coupled with the α-KGDH complex acts as a histone H3 succinyltransferase. Nature. PMID 29211711
- Brackertz M et al. (2002) Two highly related p66 proteins comprise a new family of potent transcriptional repressors interacting with MBD2 and MBD3. J Biol Chem. PMID 12183469
- Liu Y et al. (2021) Cryo-EM structure of SETD2/Set2 methyltransferase bound to a nucleosome containing oncohistone mutations. Cell Discov. PMID 33972509
- Ali-Ahmad A et al. (2019) CENP-C unwraps the human CENP-A nucleosome through the H2A C-terminal tail. EMBO Rep. PMID 31475439
- Dodonova SO et al. (2020) Nucleosome-bound SOX2 and SOX11 structures elucidate pioneer factor function. Nature. PMID 32350470
- van Rij MC et al. (2018) Two novel cases expanding the phenotype of SETD2-related overgrowth syndrome. Am J Med Genet A. PMID 29681085
- Chen X et al. (2022) Structures of +1 nucleosome-bound PIC-Mediator complex. Science. PMID 36201575
- Ristic D et al. (2001) The architecture of the human Rad54-DNA complex provides evidence for protein translocation along DNA. Proc Natl Acad Sci U S A. PMID 11459989
- Xi ZQ et al. (2007) Extracellular signal-regulated protein kinase in human intractable epilepsy. Eur J Neurol. PMID 17662006
- Ogryzko VV et al. (1996) The transcriptional coactivators p300 and CBP are histone acetyltransferases. Cell. PMID 8945521
- Dejmek J et al. (2009) DNA-dependent protein kinase (DNA-PK)-dependent cisplatin-induced loss of nucleolar facilitator of chromatin transcription (FACT) and regulation of cisplatin sensitivity by DNA-PK and FACT. Mol Cancer Res. PMID 19372586
- Zawerton A et al. (2019) De Novo SOX4 Variants Cause a Neurodevelopmental Disease Associated with Mild Dysmorphism. Am J Hum Genet. PMID 30661772
- Chen S et al. (2015) Structure-function studies of histone H3/H4 tetramer maintenance during transcription by chaperone Spt2. Genes Dev. PMID 26109053